Curated chemical-gene interactions, Comparative Toxicogenomics Database
Organism: Phodopus sungorus

Effects on cell and tissue processes:
- the compound results in decreased cell population proliferation, in Adipose Tissue, White (PMID 15877923)

Compound: Norepinephrine (MeSH D009638)
